TOS6 (SGD:S000005244)
Organism: Saccharomyces cerevisiae S288C
Type: Gene Ontology causal activity model

Annotated activities:
- TOS6 has no recorded molecular function [GO_REF:0000015]
- TOS6 has no recorded biological process [GO_REF:0000015]
Other statements:
- TOS6 (located in cytosol) [PMID 26928762]
- TOS6 (located in fungal-type cell wall) [PMID 10383953]